NPAT (nuclear protein, ataxia-telangiectasia locus)
Signalling relations curated in SPIKE. Organism: Homo sapiens.

Upstream: E2F4 inhibits (-) NPAT by transcription regulation. Generated from Curie catalysis cre1144 and reaction (re1144) [Calzone 2008, PMID 18319725]
Upstream: E2F3 activates (+) NPAT by transcription regulation. Generated from Curie catalysis cre1076 and reaction (re1076) [Calzone 2008, PMID 18319725]
Upstream: E2F2 activates (+) NPAT by transcription regulation. Generated from Curie catalysis cre1041 and reaction () [Calzone 2008, PMID 18319725]
Upstream: E2F1 activates (+) NPAT by transcription regulation. Generated from Curie catalysis cre968 and reaction () [Calzone 2008, PMID 18319725]
Upstream: ATM regulates (effect not stated) NPAT by phosphorylation [Matsuoka 2007, PMID 17525332]
Downstream: NPAT activates (+) HINFP by physical interaction [Medina 2007, PMID 17974976]
Downstream: NPAT activates (+) the regulation of H4 by HINFP by transcription regulation, acting on HINFP [Medina 2008, PMID 18850719] [Medina 2007, PMID 17974976]